Organism: Pseudomonas aeruginosa PAO1
Location: Cytoplasmic
General function: metabolic process, oxidation-reduction process, 4-hydroxyproline catabolic process
Specific function: catalyze the NADPH-dependent reduction of such cyclic imines as Delta(1)-piperideine-2-carboxylate and Delta(1)-pyrroline-2-carboxylate to form L-pipecolate and L-proline, respectively.

Gene Ontology:
Function: oxidoreductase activity
Process: metabolic process; oxidation-reduction process; 4-hydroxyproline catabolic process

Protein: probable L-malate dehydrogenase; NADPH-dependent delta1-piperideine-2-carboxylate/delta1-pyrroline-2-carboxylate reductase (dpkA, PA1252)